Type: synthetic organic

Targets:
1. A1 receptor [Adora1] (antagonist; pKi 6.2; rat; PMID 8691424)
2. A2A receptor [ADORA2A] (antagonist; pKi 5.5; human; PMID 8691424)
3. A3 receptor [ADORA3] (antagonist; pKi 6.4; human; PMID 8691424)

Ligand: MRS1041